Curated chemical-gene interactions, Comparative Toxicogenomics Database
Organism: Mus musculus

The compound results in increased expression of protein:
- Ifng, Il1b (PMID 26826268)
- Ucp2 (PMID 18082129)

The compound affects the expression of protein:
- Casp1, Nlrp3 (PMID 25929180)

Interactions in context:
- [the compound co-treated with Zinc] results in decreased expression of CASP1 protein (PMID 25929180)
- [the compound co-treated with CYP2E1 gene mutant form] results in decreased metabolism of Styrene (PMID 12746132)
- [the compound results in decreased activity of CYP2E1 protein] which results in decreased oxidation of Benzene (PMID 8560479)
- the compound inhibits the reaction [[Lipopolysaccharides co-treated with IFNG protein] results in increased metabolism of Nitric Oxide] (PMID 11498278)
- Polysaccharides inhibits the reaction [the compound results in increased expression of IFNG protein] (PMID 26826268)
- Polysaccharides inhibits the reaction [the compound results in increased expression of IL1B protein] (PMID 26826268)
- [the compound co-treated with Zinc] results in decreased expression of NLRP3 protein (PMID 25929180)
- the compound inhibits the reaction [lactacystin affects the localization of SOD1 protein mutant form] (PMID 15034941)
- the compound inhibits the reaction [Asbestos, Crocidolite results in increased secretion of TNF protein] (PMID 10486238)

Effects on cell and tissue processes:
- the compound results in decreased alpha-amylase activity, in Serum (PMID 26826268)
- Polysaccharides inhibits the reaction [the compound results in decreased alpha-amylase activity], in Serum (PMID 26826268)
- [hexabromocyclododecane co-treated with the compound] results in decreased cellular zinc ion homeostasis, in Neural Stem Cells, Cell Line, Tumor (PMID 29177809)
- [[hexabromocyclododecane co-treated with the compound] results in decreased cellular zinc ion homeostasis] which results in decreased abundance of Zinc, in Neural Stem Cells, Cell Line, Tumor, Cytoplasm (PMID 29177809)
- the compound results in decreased glutathione peroxidase activity, in Serum (PMID 26826268)
- Polysaccharides inhibits the reaction [the compound results in decreased glutathione peroxidase activity], in Serum (PMID 26826268)
- the compound results in increased lipid catabolic process, in Serum (PMID 26826268)
- Polysaccharides inhibits the reaction [the compound results in increased lipid catabolic process], in Serum (PMID 26826268)
- the compound results in decreased superoxide dismutase activity, in Serum (PMID 26826268)
- Polysaccharides inhibits the reaction [the compound results in decreased superoxide dismutase activity], in Serum (PMID 26826268)

Compound: Ditiocarb (MeSH D004050)
